Compound: Piperaduncin B
KEGG compound C09829

Properties:
  Formula: C29H30O8
  Exact mass: 506.1941
  Mol weight: 506.54

Classification:
  Lipids > PK  Polyketides > PK12 Flavonoids > PK1212 Chalcones and dihydrochalcones
  Phytochemical compounds > Flavonoids > Flavonoids > Dihydrochalcones

Cross-references:
  CAS: 155023-55-5
  PubChem: 12017
  ChEBI: 8234
  LIPIDMAPS: LMPK12120468
  KNApSAcK: C00000994
  J-GLOBAL: J2.771.227D
